CCNQ (Homo sapiens): relations recorded in Comparative Toxicogenomics Database
Gene-to-gene relations here were derived automatically, often by joining two papers through a shared chemical. They need not mean that one gene acts on the other.

CCNQ has its expression controlled by PIK3CA [PMID 20453058]; PPARA [PMID 19710929].
CCNQ is affected by 2-methylcholine [PMID 21179406]; N(alpha)-methyl-L-tryptophan [PMID 31054353]; aflatoxin B1 [PMID 30157460]; all-trans-retinoic acid [PMID 33167477]; atrazine [PMID 22378314]; benzo[a]pyrene [PMID 27901495]; bisphenol A [PMID 29275510]; copper(II) sulfate [PMID 19549813]; doxorubicin [PMID 29803840]; hydrogen peroxide [PMID 21179406]; menadione [PMID 20044591]; pirinixic acid [PMID 19710929]; sunitinib [PMID 31533062]; temozolomide [PMID 31758290].